Pathway figure: Biosynthetic pathways of BR
Paper: Brassinosteroid Signaling Pathways: Insights into Plant Responses under Abiotic Stress. Tanveer Alam Khan, et al. Int J Mol Sci. 2023 Dec;24(24). PMC10743706, F2
Text mining of the figure suggests these Homo sapiens genes: CPD, BROX, CS

Caption: Biosynthetic pathways of BR. Different colours represent different pathways
